A molecular map in Homo sapiens.

Reactions and influences:
1. NFKB1 {p105} [cell] => NFKB1 {ubiquitinated, p105} [cell] (several steps; possibly catalysed by TRAF3:ORF3a (SARS) [cell]; PMID 31034780)
2. NFKB1 {ubiquitinated, p105} [cell] => NFKB1 {p50} [cell] (several steps; PMID 31034780)
3. NFKB1 {p50} [cell] + RELA [cell] => NFkB (RELA:NFKB1 {p50}) [cell] (PMID 31034780)
4. NFKBIA {phosphorylated at S32, phosphorylated at S36} [cell] + NFkB (RELA:NFKB1 {p50}) [cell] => NFkB:IKBA (NFKBIA {phosphorylated at S32, phosphorylated at S36}:RELA:NFKB1 {p50}) [cell] (association)
5. NFkB (RELA:NFKB1 {p50}) [cell] => NFkB (RELA:NFKB1 {p50}) [nucleus] (inhibited by NFkB:IKBA (NFKBIA {phosphorylated at S32, phosphorylated at S36}:RELA:NFKB1 {p50}) [cell]; stimulated by ORF3a (SARS) [cell]; PMID 31034780)
6. pro-IL1B gene [nucleus] => pro-IL1B mRNA [nucleus] (transcription; catalysed by NFkB (RELA:NFKB1 {p50}) [nucleus]; PMID 31034780)
7. pro-IL18 gene [nucleus] => pro-IL18 mRNA [nucleus] (transcription; catalysed by NFkB (RELA:NFKB1 {p50}) [nucleus]; PMID 31034780)
8. pro-IL1B mRNA [nucleus] => pro-IL1B [cell] (translation)
9. pro-IL1B [cell] => IL1B {active} [cell] + pro-IL1B {AA 1-116} [cell] (catalysed by 2xCASP1 tetramer (CASP1 {p10}:CASP1 {p20}) {activated} [cell], E [cell]; PMID 31034780)
10. IL1B {active} [cell] => IL1B {active} [extracellular region] (several steps; PMID 29195811, 33883744, 39379362)
11. IL1B {active} [extracellular region] stimulates pyroptotic inflammatory response [extracellular region] (PMID 27383986, 38453031)
12. pro-IL18 mRNA [nucleus] => pro-IL18 [cell] (translation)
13. pro-IL18 [cell] => IL18 {active} [cell] + pro-IL18 {AA 1-36} [cell] (catalysed by 2xCASP1 tetramer (CASP1 {p10}:CASP1 {p20}) {activated} [cell]; PMID 9121587)
14. IL18 {active} [cell] => IL18 {active} [extracellular region] (several steps; PMID 29195811, 33883744, 39379362)
15. IL18 {active} [extracellular region] stimulates pyroptotic inflammatory response [extracellular region] (PMID 27383986, 38453031)
16. IL18 {active} [extracellular region] + IL18BP [extracellular region] => IL18 {inactive}:IL18BP [extracellular region] (PMID 36385417)
17. HSP90AB1 [cell] + SUGT1 [cell] => HSP90AB1:SUGT1 [cell] (association; PMID 29712950, 17435760)
18. NLRP3 [cell] + HSP90AB1:SUGT1 [cell] => NLRP3:SUGT1:HSP90 (SUGT1:NLRP3:HSP90AB1) [cell] (association; PMID 38416826)
19. NLRP3:SUGT1:HSP90 (SUGT1:NLRP3:HSP90AB1) [cell] => 2xNLRP3 {Activated} [cell] + HSP90AB1:SUGT1 [cell] (several steps; stimulated by DAMPs [cell] or PAMPs [cell] or NLRP3 Elicitor Small Molecules [cell] or NLRP3 elicitor proteins [cell] or Reactive Oxygen Species [cell] or TXNIP:NLRP3 [cell] or Ca2+ [cell]; requires ORF8b [cell]; PMID 25847972, 25770182, 26331680, 29789363, 28356568, 28741645, 31231549, 38416826)
20. PYCARD {ubiquitinated at K174, activated} [cell] + 2xNLRP3 {Activated} [cell] => NLRP3 oligomer:PYCARD (2xNLRP3 {activated}:PYCARD {ubiquitinated at K174, activated}) [cell] (association; PMID 25847972)
21. CASP1 [cell] + NLRP3 oligomer:PYCARD (2xNLRP3 {activated}:PYCARD {ubiquitinated at K174, activated}) [cell] => NLRP3 oligomer:PYCARD:CASP1 (2xNLRP3 {activated}:PYCARD {ubiquitinated at K174, activated}:CASP1) [cell] (association; PMID 25847972)
22. NLRP3 oligomer:PYCARD:CASP1 (2xNLRP3 {activated}:PYCARD {ubiquitinated at K174, activated}:CASP1) [cell] => CASP1 {p20} [cell] + CASP1 {AA 298-316} [cell] + CASP1 {AA 1-119} [cell] + CASP1 {p10} [cell] + NLRP3 oligomer:PYCARD (2xNLRP3 {activated}:PYCARD {ubiquitinated at K174, activated}) [cell] (catalysed by CTSG [cell]; PMID 31252040)
23. CASP1 {p20} [cell] + CASP1 {p10} [cell] => CASP1 {p10}:CASP1 {p20} [cell] (association; PMID 26158519, 35467667)
24. CASP1 {p10}:CASP1 {p20} [cell] => 2xCASP1 tetramer (CASP1 {p10}:CASP1 {p20}) {activated} [cell] (PMID 26158519, 35467667)
25. 2xCASP1 tetramer (CASP1 {p10}:CASP1 {p20}) {activated} [cell] stimulates pyroptotic inflammatory response [extracellular region] (PMID 27383986, 38453031)
26. TXN [cell] => 2xTXN {oxidized} [cell] (requires Reactive Oxygen Species [cell]; PMID 20023662)
27. TXNIP [cell] + TXN [cell] => TXNIP:TXN [cell] (association; PMID 20023662)
28. TXNIP:TXN [cell] => TXNIP [cell] + 2xTXN {oxidized} [cell] (dissociation; catalysed by 2xTXN {oxidized} [cell]; PMID 20023662)
29. NLRP3 [cell] + TXNIP [cell] => TXNIP:NLRP3 [cell] (association; PMID 20023662)
30. Ca2+ [endoplasmic reticulum-Golgi intermediate compartment] => Ca2+ [cell] (catalysed by E [endoplasmic reticulum-Golgi intermediate compartment]; PMID 26331680, 34952919, 39379362, 39726395)
31. Ca2+ [Golgi apparatus] => Ca2+ [cell] (catalysed by E [Golgi apparatus]; PMID 26331680, 34952919, 39379362, 39726395)
32. (synthesis) => Reactive Oxygen Species [cell] (inhibited by CO [cell]; catalysed by Fe2+ [cell]; PMID 25770182, 28356568)
33. Heme [cell] + O2 [cell] + NADPH [cell] => Biliverdin [cell] + H2O [cell] + NADP+ [cell] + CO [cell] + Fe2+ [cell] (catalysed by HMOX1 [cell])
34. PYCARD [cell] + MAVS [cell] => MAVS:PYCARD [cell] (PMID 25847972)
35. MAVS:PYCARD [cell] + TRAF3 [cell] => MAVS:TRAF3:PYCARD [cell] (PMID 25847972)
36. MAVS:TRAF3:PYCARD [cell] => TRAF3:MAVS:PYCARD {ubiquitinated at K174, activated} [cell] (several steps; possibly catalysed by TRAF3:ORF3a (SARS) [cell]; PMID 25847972, 31034780, 32172672)
37. TRAF3:MAVS:PYCARD {ubiquitinated at K174, activated} [cell] => PYCARD {ubiquitinated at K174, activated} [cell] + TRAF3 [cell] + MAVS [cell] (PMID 25847972)
38. MAVS [cell] => (degraded) (catalysed by ORF9b (SARS) [cell])
39. ORF3a (SARS) [cell] + TRAF3 [cell] => TRAF3:ORF3a (SARS) [cell] (association; PMID 31034780)
40. TRAF3 [cell] => (degraded) (catalysed by ORF9b (SARS) [cell])

Genes: SUGT1, NLRP3, HSP90AB1, CASP1, TRAF3, MAVS, TXNIP, TXN, NFKBIA, PYCARD, RELA, NFKB1, IL18, IL18BP, CTSG, IL1B, HMOX1

Small molecules and drugs: O2, NADPH, NADP+, Reactive Oxygen Species, Ca2+, CO, H2O, Fe2+, Heme, Biliverdin, NLRP3 Elicitor Small Molecules

Outcomes and processes: DAMPs, PAMPs, pyroptotic inflammatory response

Map: NLRP3 inflammasome activation
COVID-19 Disease Map.
Authors: 
 Julia Somers, Oregon Health & Science University (OHSU), Portland, Oregon 
 
 Gökçe Yağmur Summak, Ankara University, Ankara, Turkey 
 
 Ebru Kocakaya, Ankara University, Ankara, Turkey